Konduru2020 - Genome-scale metabolic reconstruction and in silico analysis of rice leaf blight pathogen, Xanthomonas oryzae (BioModels MODEL1912100001): Aminoacyl-tRNA biosynthesis
Organism: Xanthomonas oryzae
20 reactions and 22 genes.

- L-Alanine + ATP + tRNA(Ala) => L-Alanyl-tRNA(Ala) + AMP + Diphosphate in the cytosol or cell or cytosol. Alanyl-tRNA synthetase (EC 6.1.1.7), encoded by XOO2939.
- L-Arginine + ATP + tRNA(Arg) => AMP + L-Arginyl-tRNA(Arg) + Diphosphate in the cytosol or cell or cytosol. Arginyl-tRNA synthetase (EC 6.1.1.19), encoded by XOO0494.
- L-Asparagine + ATP + tRNA(Asn) => AMP + L-Asparaginyl-tRNA(Asn) + Diphosphate in the cytosol or cell or cytosol. Asparaginyl-tRNA synthetase (EC 6.1.1.22), encoded by XOO2418.
- ATP + L-Cysteine + tRNA(Cys) => AMP + L-Cysteinyl-tRNA(Cys) + Diphosphate in the cytosol or cell or cytosol. Cysteinyl-tRNA synthetase (EC 6.1.1.16), encoded by XOO2678.
- ATP + L-Glutamine + tRNA(Gln) => AMP + L-Glutaminyl-tRNA(Gln) + Diphosphate in the cytosol or cell or cytosol. Glutaminyl-tRNA synthetase (EC 6.1.1.18), encoded by XOO3713.
- ATP + Glycine + tRNA(Gly) => AMP + Glycyl-tRNA(Gly) + Diphosphate in the cytosol or cell or cytosol. Glycyl-tRNA synthetase (EC 6.1.1.14), encoded by XOO4398 and XOO4399.
- ATP + L-Histidine + tRNA(His) => AMP + L-Histidyl-tRNA(His) + Diphosphate in the cytosol or cell or cytosol. Histidyl-tRNA synthetase (EC 6.1.1.21), encoded by XOO2251.
- ATP + L-Isoleucine + tRNA(Ile) => AMP + L-Isoleucyl-tRNA(Ile) + Diphosphate in the cytosol or cell or cytosol. Isoleucyl-tRNA synthetase (EC 6.1.1.5), encoded by XOO1626.
- ATP + L-Leucine + tRNA(Leu) => AMP + L-Leucyl-tRNA(Leu) + Diphosphate in the cytosol or cell or cytosol. Leucyl-tRNA synthetase (EC 6.1.1.4), encoded by XOO3329.
- ATP + L-Lysine + tRNA(Lys) => AMP + L-Lysine-tRNA (Lys) + Diphosphate in the cytosol or cell or cytosol. Lysyl-tRNA synthetase (EC 6.1.1.6), encoded by XOO2409 or XOO2872.
- ATP + L-Methionine + tRNA(Met) => AMP + L-Methionyl-tRNA (Met) + Diphosphate in the cytosol or cell or cytosol. Methionyl-tRNA synthetase (EC 6.1.1.10), encoded by XOO1924.
- ATP + L-Phenylalanine + tRNA(Phe) => AMP + L-Phenylalanyl-tRNA(Phe) + Diphosphate in the cytosol or cell or cytosol. Phenylalanyl-tRNA synthetase (EC 6.1.1.20), encoded by XOO3182 and XOO3183.
- ATP + L-Proline + tRNA(Pro) => AMP + Diphosphate + L-Prolyl-tRNA(Pro) in the cytosol or cell or cytosol. Prolyl-tRNA synthetase (EC 6.1.1.15), encoded by XOO0809.
- ATP + L-Serine + tRNA(Ser) => AMP + Diphosphate + L-Seryl-tRNA(Ser) in the cytosol or cell or cytosol. Seryl-tRNA synthetase (EC 6.1.1.11), encoded by XOO2116.
- ATP + L-Threonine + tRNA(Thr) => AMP + Diphosphate + L-Threonyl-tRNA(Thr) in the cytosol or cell or cytosol. Threonyl-tRNA synthetase (EC 6.1.1.3), encoded by XOO3187.
- ATP + tRNA(Trp) + L-Tryptophan => AMP + Diphosphate + L-Tryptophanyl-tRNA(Trp) in the cytosol or cell or cytosol. Tryptophanyl-tRNA synthetase (EC 6.1.1.2), encoded by XOO0437.
- ATP + tRNA(Val) + L-Valine => AMP + Diphosphate + L-Valyl-tRNA(Val) in the cytosol or cell or cytosol. Valyl-tRNA synthetase (EC 6.1.1.9), encoded by XOO0831.
- L-Aspartate + ATP + tRNA(Asp) => AMP + L-Aspartyl-tRNA(Asp) + Diphosphate in the cytosol or cell or cytosol. Aspartyl-tRNA synthetase (EC 6.1.1.12), encoded by XOO1656.
- ATP + L-Glutamate + tRNA (Glu) => AMP + L-Glutamyl-tRNA(Glu) + Diphosphate in the cytosol or cell or cytosol. Glutamyl-tRNA synthetase (EC 6.1.1.17), encoded by XOO1504.
- ATP + L-Serine + tRNA(SeCys) => AMP + Diphosphate + L-Seryl-tRNA(Sec) in the cytosol or cell or cytosol. Seryl-tRNA synthetase (selenocystein) (EC 6.1.1.11), encoded by XOO2116.

Genes: XOO2939, XOO0494, XOO2418, XOO2678, XOO3713, XOO4398, XOO4399, XOO2251, XOO1626, XOO3329, XOO2409, XOO2872, XOO1924, XOO3182, XOO3183, XOO0809, XOO2116, XOO3187, XOO0437, XOO0831, XOO1656, XOO1504